beta-Alanine metabolism in an organism that the file does not name
Subsystem of OptFlux repository model iCyh755, a genome-scale metabolic model of an organism that the file does not name. It holds 2 reactions and 2 genes.
The model file names no subsystems; reactions are grouped by the subsystem or pathway that their identifiers have in BiGG, VMH, KEGG or MetaCyc, so a group may be only a fragment of its pathway.

1. L-Aspartate 1-carboxy-lyase, EC 4.1.1.11
   L-Aspartate + H+ => CO2 + beta-Alanine  (cytosol)
   Genes: Cyan8802_1864

2. (R)-Pantoate:beta-alanine ligase (AMP-forming), EC 6.3.2.1
   ATP + beta-Alanine + Pantoate => H+ + PPi + AMP + PAN  (cytosol)
   Genes: Cyan8802_1109